Organism: Rattus norvegicus
Specific function: Mediates the Na(+)-independent transport of organic anions. Mediates transport of prostaglandins (PG) E1 and E2, thyroxine (T4), deltorphin II, BQ-123 and vasopressin.
Domains: Kazal_2 (PF07648), OATP (PF03137)

Associated metabolites
Deltorphin; Deltorphin II

Gene Ontology
Biological process: prostaglandin transport; sodium-independent organic anion transport; positive regulation of protein phosphorylation; positive regulation of NF-kappaB transcription factor activity
Cellular component: integral to plasma membrane; plasma membrane
Molecular function: sodium-independent organic anion transmembrane transporter activity

References
PMID 16971491

Protein: Solute carrier organic anion transporter family member 3A1 (gene SLCO3A1, UniProt Q99N02, HMDBP13347); also called Organic anion-transporting polypeptide D, Prostaglandin transporter subtype 2, Sodium-independent organic anion transporter D, Solute carrier family 21 member 11, OATP-D